Organism: Escherichia coli K-12 MG1655
Source: RegulonDB 14.5
Location: 2741875-2744107, forward strand
Promoter sequences: the transcription start is the capital letter

Genes in order:
1. yfiR (b2603): DUF4154 domain-containing protein YfiR
2. dgcN (b2604): diguanylate cyclase DgcN
3. yfiB (b2605): lipoprotein YfiB

Transcription units:
- yfiR, dgcN, yfiB, from promoter yfiRp (sigma70), start -51 from yfiR, sequence cattgtgttttatttctcacattgatgacggtcgcatgaaaaaatgatattttaatgagcAttctgaaaaaatatcgatgc; repressed by YjjQ; ends at a mapped terminator. Weak evidence.
- yfiR, dgcN. Strong evidence, PMID 19332833.

Operon: yfiR-dgcN-yfiB
